NKX3-2 (Homo sapiens): relations recorded in Comparative Toxicogenomics Database
This database curates links between chemicals and genes. Its gene-to-gene pairs are inferred by rule, often only because both genes are linked to the same chemical, so the cited papers may not show a direct effect.

NKX3-2 has its expression controlled by PPARA [PMID 19710929].
NKX3-2 is affected by 17beta-estradiol [PMID 31614463]; 17beta-hydroxy-5alpha-androstan-3-one [PMID 29581250]; 2,3,7,8-tetrachlorodibenzodioxine [PMID 11007951]; Arsenic Trioxide [PMID 20458559]; N,N,N',N'-tetrakis(2-pyridylmethyl)ethylenediamine [PMID 12756304]; aflatoxin B1 [PMID 22100608, 27153756]; aristolochic acid A [PMID 33212167]; benzo[a]pyrene [PMID 22316170, 27901495]; copper(II) sulfate [PMID 19549813, 19789285]; pirinixic acid [PMID 19710929]; silicon dioxide [PMID 25895662]; sunitinib [PMID 31533062]; triclosan [PMID 30510588]; valproic acid [PMID 23179753, 27188386]; zinc sulfate [PMID 12756304].